# DHFR-SHMT1-TYMS complex

Organism: Homo sapiens
Source: CORUM
Cell line: lung adenocarcinoma A549; HeLa cells
Purification: affinity chromatography technology; proximity ligation assay
Reference: PMID 34694685

The formation of the DNA-unique base dTMP relies on the concerted action of serine hydroxymethyltransferase (SHMT1), dihydrofolate reductase (DHFR) and thymidylate synthase (TYMS). For optimal complex assembly the SHMT1 tetrameric state is required. The complex is localized in the nucleus, but is also abundant in the cytoplasm of lung cancer cells (PMID: 34694685).

Subunits (3):
- DHFR (dihydrofolate reductase): Dihydrofolate reductase; 1 copies
- SHMT1 (serine hydroxymethyltransferase 1): Serine hydroxymethyltransferase, cytosolic; 4 copies
- TYMS (thymidylate synthetase): Thymidylate synthase; 2 copies

Synonyms: dTMP synthesis complex
Functions: thymidylate synthase activity; nucleus; cytosol; dTMP biosynthetic process; nucleotide biosynthetic process
Drugs: TYMS and DHFR are targets of widely used drugs such as 5-fluorouracil and methotrexate or pemetrexed. Targeting the protein complex instead of the single enzymes could be an alternative strategy to overcome the severe side effects (PMID: 34694685).
